Iodine-125
Rattus norvegicus, Comparative Toxicogenomics Database, MeSH C000614960

Effects on cell and tissue processes:
- 2-iodohexadecanal inhibits the reaction [[TSHB protein affects iodide transport] which results in increased uptake of Iodine-125], in Thyroid Gland, Cell Line (PMID 27568464)
- Potassium Iodide inhibits the reaction [[TSHB protein affects iodide transport] which results in increased uptake of Iodine-125], in Thyroid Gland, Cell Line (PMID 27568464)
- [TSHB protein affects iodide transport] which results in increased uptake of Iodine-125, in Thyroid Gland, Cell Line (PMID 27568464)
